Organism: Neospora caninum Liverpool
Source: Library of Apicomplexan Metabolic Pathways (LAMP)

Enzymes:
- 3-oxoacyl-[ACP]reductase; EC Number: 1.1.1.100; Gene id: NCLIV_037010
- 3-oxoacyl-[ACP]reductase; EC Number: 1.1.1.100; Gene id: NCLIV_056400
- 3-oxoacyl-[ACP]reductase; EC Number: 1.1.1.100; Gene id: NCLIV_062520
- Glycerol-3-phosphate dehydrogenase; EC Number: 1.1.1.8; Gene id: NCLIV_001180
- Glycerol-3-phosphate dehydrogenase; EC Number: 1.1.1.8; Gene id: NCLIV_043550
- Acyl-ACP desaturase; EC Number: 1.14.19.2; Gene id: NCLIV_015790
- Enoyl-ACP reductase; EC Number: 1.3.1.9; Gene id: NCLIV_066970
- Cytochrome-b5 reductase; EC Number: 1.6.2.2; Gene id: NCLIV_025010
- Glycerol-3-phosphate O-acyltransferase; EC Number: 2.3.1.15; Gene id: NCLIV_035870
- 3-oxoacyl:ACP synthase III; EC Number: 2.3.1.180; Gene id: NCLIV_031900
- [Acyl-carrier-protein] S-malonyltransferase; EC Number: 2.3.1.39; Gene id: NCLIV_046840
- b-ketoacyl-ACP synthase I; EC Number: 2.3.1.41; Gene id: NCLIV_000530
- 1-acyl-Glycerol-3-phosphate O-acyltransferase; EC Number: 2.3.1.51; Gene id: NCLIV_017010
- Acyl-ACP thiolesterase; EC Number: 3.1.2.14; Gene id: Missing in annotation
- 3-hydroxyacyl-ACP dehydratase; EC Number: 4.2.1.-; Gene id: NCLIV_004340
- Carbonic anhydrase; EC Number: 4.2.1.1; Gene id: NCLIV_006180
- Carbonic anhydrase; EC Number: 4.2.1.1; Gene id: NCLIV_026960
- Apicoplast acetyl-CoA carboxylase (ACCase1); EC Number: 6.3.4.14; 6.4.1.2; Gene id: NCLIV_004860
- Cytochrome b5; EC Number: none; Gene id: NCLIV_007030
- Acyl-carrier protein; EC Number: none; Gene id: NCLIV_023990
- Triose phosphate translocator; EC Number: none; Gene id: NCLIV_026210

Pathway name: Fatty acid biosynthesis in the apicoplast (FAS II system)

The de novo fatty acid biosynthesis takes place in the Apicomplexa via the FAS II pathway. This is similar to the fatty acid biosynthesis mechanism in plants and bacteria. Each reaction of fatty acid chain elongation is catalysed by separate monofunctional enzymes. The growing chain of fatty acid chain is held together by acyl carrier protein (ACP). This pathway takes place in the apicoplast in apicomplexans including Plasmodium species, Toxoplasma gondii and Neospora caninum. This suggests the endosymbiotic origin of this pathway. The experimental evidence showed that inhibition with triclosan or thiolactomycin, preferential inhibitors of FASII over FASI has led to strong growth inhibition in Plasmodium falciparum and T. gondii [1, 2, 3] and the incorporation of 14C-acetate into fatty acids preferentially resulted in the production of C10 to C14 chains and sensitive to triclosan in P. falciparum [4]. These suggests the importance of this pathway in these organisms and the role of apicoplast in de novo synthesis of lipids.
In addition to producing fatty acids, this pathway is also important for the synthesis of lipoic acid, an essential co-factor of many enzymes including pyruvate dehydrogenase and keto-acid dehydrogenase complexes. Of these, pyruvate dehydrogenase is localised to apicoplast and de novo synthesis of lipoic acid is essential for its function. The product of FAS II pathway, octanoyl-ACP (8-carbon fatty acyl-ACP) is the substrate for lipoic acid synthesis (refer to lipoic acid metabolism pathway for further details).
The bioinformatics predictions suggest that at least one of the isoforms of enzymes glycerol-3-phosphate O-acyltransferase and 1-acyl-glycerol-3-P O-acyltransferase are targeted to the apicoplast in T. gondii. The metabolic labelling studies with 14C-acetate in T. gondii extracellular tachyzoites showed the production of numerous glycerolipids and sphingolipids with 14C labelling. In addition, the inhibition of FAS II pathway with haloxyfop has resulted in reduction in these glycerolipids and sphingolipids. The metabolic labelling of host lipids prior to infection with unlabelled tachyzoites showed that the intracellular parasites were not able to produce at least some of the polar lipids, mainly T. gondii-specific glycerolipids [3]. These evidences demonstrate the role of FAS II pathway in the production of fatty acids for glycerolipid biosynthesis. So, the above mentioned enzymes were added to this pathway. The enzymes involved in the synthesis of glycerolipids from apicoplast synthesised acyl-ACP are also present in the corresponding MPMP metabolic pathway of fatty acid synthesis in the apicoplast.

Sources and fates of metabolites:
- substrate Acetyl-CoA, from Pyruvate metabolism
- product Fatty acyl-ACP (C8), used in Lipoic acid metabolism
- substrate ACP, from Pantothenate and CoA biosynthesis
- product Fatty acid (upto C16), used in Fatty acid elongation in the cytosol, Fatty acid elongation in the ER, Fatty acid recycling and degradation, Phosphatidylethanolamine and phosphatidylserine metabolism
- substrate Glycerone-P, from Glycolysis
- product Diacylglycerol-3P, used in Phosphatidylethanolamine and phosphatidylserine metabolism
